Organism: Homo sapiens

Receptors in cell-cell communication lists:
- ACKR3 (Atypical chemokine receptor 3): listed by MetaLinksDB; metabolite binding; score 417; metabolite activation
- ADORA1 (Adenosine receptor A1): listed by MetaLinksDB; metabolite binding; score 417; metabolite activation
- ADORA2A (Adenosine receptor A2a): listed by MetaLinksDB; metabolite binding; score 417; metabolite activation
- ADORA2B (Adenosine receptor A2b): listed by MetaLinksDB; metabolite binding; score 417; metabolite activation
- ADRA1A (Alpha-1A adrenergic receptor): listed by MetaLinksDB; metabolite binding; score 417; metabolite activation
- ADRA1B (Alpha-1B adrenergic receptor): listed by MetaLinksDB; metabolite binding; score 417; metabolite activation
- ADRA1D (Alpha-1D adrenergic receptor): listed by MetaLinksDB; metabolite binding; score 417; metabolite activation
- ADRA2A (Alpha-2A adrenergic receptor): listed by MetaLinksDB; metabolite binding; score 417; metabolite activation
- ADRA2C (Alpha-2C adrenergic receptor): listed by MetaLinksDB; metabolite binding; score 417; metabolite activation
- ADRB1 (Beta-1 adrenergic receptor): listed by MetaLinksDB; metabolite binding; score 417; metabolite activation
- ADRB2 (Beta-2 adrenergic receptor): listed by MetaLinksDB; metabolite binding; score 417; metabolite activation
- ADRB3 (Beta-3 adrenergic receptor): listed by MetaLinksDB; metabolite binding; score 417; metabolite activation
- AGTR1 (Type-1 angiotensin II receptor): listed by MetaLinksDB; metabolite binding; score 999; metabolite inhibition; metabolite activation
- AGTR2 (Type-2 angiotensin II receptor): listed by MetaLinksDB; metabolite binding; score 904; metabolite inhibition; metabolite activation
- APLNR (Apelin receptor): listed by MetaLinksDB; metabolite binding; score 417; metabolite activation
- AVPR1A (Vasopressin V1a receptor): listed by MetaLinksDB; metabolite binding; score 417; metabolite activation
- AVPR1B (Vasopressin V1b receptor): listed by MetaLinksDB; metabolite binding; score 417; metabolite activation
- AVPR2 (Vasopressin V2 receptor): listed by MetaLinksDB; metabolite binding; score 417; metabolite activation
- BDKRB1 (B1 bradykinin receptor): listed by MetaLinksDB; metabolite binding; score 417; metabolite activation
- BRS3 (Bombesin receptor subtype-3): listed by MetaLinksDB; metabolite binding; score 417; metabolite activation
- CCKAR (Cholecystokinin receptor type A): listed by MetaLinksDB; metabolite binding; score 417; metabolite activation
- CCKBR (Gastrin/cholecystokinin type B receptor): listed by MetaLinksDB; metabolite binding; score 417; metabolite activation
- CCR1 (C-C chemokine receptor type 1): listed by MetaLinksDB; metabolite binding; score 417; metabolite activation
- CCR3 (C-C chemokine receptor type 3): listed by MetaLinksDB; metabolite binding; score 417; metabolite activation
- CCR4 (C-C chemokine receptor type 4): listed by MetaLinksDB; metabolite binding; score 417; metabolite activation
- CCR5 (C-C chemokine receptor type 5): listed by MetaLinksDB; metabolite binding; score 417; metabolite activation
- CCR9 (C-C chemokine receptor type 9): listed by MetaLinksDB; metabolite binding; score 417; metabolite activation
- CNR1 (Cannabinoid receptor 1): listed by MetaLinksDB; metabolite binding; score 417; metabolite activation
- CNR2 (Cannabinoid receptor 2): listed by MetaLinksDB; metabolite binding; score 417; metabolite activation
- CXCR4 (C-X-C chemokine receptor type 4): listed by MetaLinksDB; metabolite binding; score 417; metabolite activation
- CXCR6 (C-X-C chemokine receptor type 6): listed by MetaLinksDB; metabolite binding; score 417; metabolite activation
- DRD2 (Dopamine receptor D2): listed by MetaLinksDB; metabolite binding; score 417; metabolite activation
- DRD3 (Dopamine receptor D3): listed by MetaLinksDB; metabolite binding; score 417; metabolite activation
- DRD4 (Dopamine receptor D4): listed by MetaLinksDB; metabolite binding; score 417; metabolite activation
- DRD5 (Dopamine receptor D5): listed by MetaLinksDB; metabolite binding; score 417; metabolite activation
- EDNRA (Endothelin-1 receptor): listed by MetaLinksDB; metabolite binding; score 417; metabolite activation
- EDNRB (Endothelin receptor type B): listed by MetaLinksDB; metabolite binding; score 417; metabolite activation
- FFAR4 (Free fatty acid receptor 4): listed by MetaLinksDB; metabolite binding; score 417; metabolite activation
- GALR1 (Galanin receptor type 1): listed by MetaLinksDB; metabolite binding; score 417; metabolite activation
- GALR2 (Galanin receptor type 2): listed by MetaLinksDB; metabolite binding; score 417; metabolite activation
- GALR3 (Galanin receptor type 3): listed by MetaLinksDB; metabolite binding; score 417; metabolite activation
- GHSR (Growth hormone secretagogue receptor type 1): listed by MetaLinksDB; metabolite binding; score 417; metabolite activation
- GNRHR (Gonadotropin-releasing hormone receptor): listed by MetaLinksDB; metabolite binding; score 417; metabolite activation
- GPR119 (Glucose-dependent insulinotropic receptor): listed by MetaLinksDB; metabolite binding; score 417; metabolite activation
- GPR12 (G protein-coupled receptor 12): listed by MetaLinksDB; metabolite binding; score 417; metabolite activation
- GPR135 (G protein-coupled receptor 135): listed by MetaLinksDB; metabolite binding; score 417; metabolite activation
- GPR139 (Probable G protein-coupled receptor 139): listed by MetaLinksDB; metabolite binding; score 417; metabolite activation
- GPR142 (G protein-coupled receptor 142): listed by MetaLinksDB; metabolite binding; score 417; metabolite activation
- GPR148 (Probable G protein-coupled receptor 148): listed by MetaLinksDB; metabolite binding; score 417; metabolite activation
- GPR150 (Probable G protein-coupled receptor 150): listed by MetaLinksDB; metabolite binding; score 417; metabolite activation
- GPR151 (G protein-coupled receptor 151): listed by MetaLinksDB; metabolite binding; score 417; metabolite activation
- GPR173 (Probable G protein-coupled receptor 173): listed by MetaLinksDB; metabolite binding; score 417; metabolite activation
- GPR176 (G protein-coupled receptor 176): listed by MetaLinksDB; metabolite binding; score 417; metabolite activation
- GPR19 (Probable G protein-coupled receptor 19): listed by MetaLinksDB; metabolite binding; score 417; metabolite activation
- GPR22 (G protein-coupled receptor 22): listed by MetaLinksDB; metabolite binding; score 417; metabolite activation
- GPR26 (G protein-coupled receptor 26): listed by MetaLinksDB; metabolite binding; score 417; metabolite activation
- GPR27 (Probable G protein-coupled receptor 27): listed by MetaLinksDB; metabolite binding; score 417; metabolite activation
- GPR3 (G protein-coupled receptor 3): listed by MetaLinksDB; metabolite binding; score 417; metabolite activation
- GPR37 (Prosaposin receptor GPR37): listed by MetaLinksDB; metabolite binding; score 417; metabolite activation
- GPR37L1 (G protein-coupled receptor 37-like 1): listed by MetaLinksDB; metabolite binding; score 417; metabolite activation
- GPR39 (G protein-coupled receptor 39): listed by MetaLinksDB; metabolite binding; score 417; metabolite activation
- GPR45 (Probable G protein-coupled receptor 45): listed by MetaLinksDB; metabolite binding; score 417; metabolite activation
- GPR52 (G protein-coupled receptor 52): listed by MetaLinksDB; metabolite binding; score 417; metabolite activation
- GPR6 (G protein-coupled receptor 6): listed by MetaLinksDB; metabolite binding; score 417; metabolite activation
- GPR61 (G protein-coupled receptor 61): listed by MetaLinksDB; metabolite binding; score 417; metabolite activation
- GPR62 (G protein-coupled receptor 62): listed by MetaLinksDB; metabolite binding; score 417; metabolite activation
- GPR63 (Probable G protein-coupled receptor 63): listed by MetaLinksDB; metabolite binding; score 417; metabolite activation
- GPR65 (G protein-coupled receptor 65): listed by MetaLinksDB; metabolite binding; score 417; metabolite activation
- GPR78 (G protein-coupled receptor 78): listed by MetaLinksDB; metabolite binding; score 417; metabolite activation
- GPR83 (G protein-coupled receptor 83): listed by MetaLinksDB; metabolite binding; score 417; metabolite activation
- GPR84 (G protein-coupled receptor 84): listed by MetaLinksDB; metabolite binding; score 417; metabolite activation
- GPR85 (Probable G protein-coupled receptor 85): listed by MetaLinksDB; metabolite binding; score 417; metabolite activation
- GPR88 (G protein-coupled receptor 88): listed by MetaLinksDB; metabolite binding; score 417; metabolite activation
- GRPR (Gastrin-releasing peptide receptor): listed by MetaLinksDB; metabolite binding; score 417; metabolite activation
- HCRTR1 (Orexin/Hypocretin receptor type 1): listed by MetaLinksDB; metabolite binding; score 417; metabolite activation
- HCRTR2 (Orexin receptor type 2): listed by MetaLinksDB; metabolite binding; score 417; metabolite activation
- HRH2 (Histamine H2 receptor): listed by MetaLinksDB; metabolite binding; score 417; metabolite activation
- HRH3 (Histamine H3 receptor): listed by MetaLinksDB; metabolite binding; score 417; metabolite activation
- HRH4 (Histamine H4 receptor): listed by MetaLinksDB; metabolite binding; score 417; metabolite activation
- HTR1A (5-hydroxytryptamine receptor 1A): listed by MetaLinksDB; metabolite binding; score 417; metabolite activation
- HTR1B (5-hydroxytryptamine receptor 1B): listed by MetaLinksDB; metabolite binding; score 417; metabolite activation
- HTR1E (5-hydroxytryptamine receptor 1E): listed by MetaLinksDB; metabolite binding; score 417; metabolite activation
- HTR1F (5-hydroxytryptamine receptor 1F): listed by MetaLinksDB; metabolite binding; score 417; metabolite activation
- HTR2B (5-hydroxytryptamine receptor 2B): listed by MetaLinksDB; metabolite binding; score 417; metabolite activation
- HTR2C (5-hydroxytryptamine receptor 2C): listed by MetaLinksDB; metabolite binding; score 417; metabolite activation
- HTR4 (5-hydroxytryptamine receptor 4): listed by MetaLinksDB; metabolite binding; score 417; metabolite activation
- HTR5A (5-hydroxytryptamine receptor 5A): listed by MetaLinksDB; metabolite binding; score 417; metabolite activation
- HTR6 (5-hydroxytryptamine receptor 6): listed by MetaLinksDB; metabolite binding; score 417; metabolite activation
- HTR7 (5-hydroxytryptamine receptor 7): listed by MetaLinksDB; metabolite binding; score 417; metabolite activation
- KISS1R (KiSS-1 receptor): listed by MetaLinksDB; metabolite binding; score 417; metabolite activation
- LPAR1 (Lysophosphatidic acid receptor 1): listed by MetaLinksDB; metabolite binding; score 417; metabolite activation
- LPAR2 (Lysophosphatidic acid receptor 2): listed by MetaLinksDB; metabolite binding; score 417; metabolite activation
- LPAR3 (Lysophosphatidic acid receptor 3): listed by MetaLinksDB; metabolite binding; score 417; metabolite activation
- LTB4R (Leukotriene B4 receptor 1): listed by MetaLinksDB; metabolite binding; score 417; metabolite activation
- LTB4R2 (Leukotriene B4 receptor 2): listed by MetaLinksDB; metabolite binding; score 417; metabolite activation
- MC1R (Melanocyte-stimulating hormone receptor): listed by MetaLinksDB; metabolite binding; score 417; metabolite activation
- MC2R (Adrenocorticotropic hormone receptor): listed by MetaLinksDB; metabolite binding; score 417; metabolite activation
- MC3R (Melanocortin receptor 3): listed by MetaLinksDB; metabolite binding; score 417; metabolite activation
- MC4R (Melanocortin receptor 4): listed by MetaLinksDB; metabolite binding; score 417; metabolite activation
- MC5R (Melanocortin receptor 5): listed by MetaLinksDB; metabolite binding; score 417; metabolite activation
- MCHR1 (Melanin-concentrating hormone receptor 1): listed by MetaLinksDB; metabolite binding; score 417; metabolite activation
- MCHR2 (Melanin-concentrating hormone receptor 2): listed by MetaLinksDB; metabolite binding; score 417; metabolite activation
- MLNR (Motilin receptor): listed by MetaLinksDB; metabolite binding; score 417; metabolite activation
- NMBR (Neuromedin-B receptor): listed by MetaLinksDB; metabolite binding; score 417; metabolite activation
- NMUR1 (Neuromedin-U receptor 1): listed by MetaLinksDB; metabolite binding; score 417; metabolite activation
- NMUR2 (Neuromedin-U receptor 2): listed by MetaLinksDB; metabolite binding; score 417; metabolite activation
- NPBWR2 (Neuropeptides B/W receptor type 2): listed by MetaLinksDB; metabolite binding; score 417; metabolite activation
- NPFFR1 (Neuropeptide FF receptor 1): listed by MetaLinksDB; metabolite binding; score 417; metabolite activation
- NPFFR2 (Neuropeptide FF receptor 2): listed by MetaLinksDB; metabolite binding; score 417; metabolite activation
- NPSR1 (Neuropeptide S receptor): listed by MetaLinksDB; metabolite binding; score 417; metabolite activation
- NPY1R (Neuropeptide Y receptor type 1): listed by MetaLinksDB; metabolite binding; score 417; metabolite activation
- NPY2R (Neuropeptide Y receptor type 2): listed by MetaLinksDB; metabolite binding; score 417; metabolite activation
- NPY4R (Neuropeptide Y receptor type 4): listed by MetaLinksDB; metabolite binding; score 417; metabolite activation
- NPY5R (Neuropeptide Y receptor type 5): listed by MetaLinksDB; metabolite binding; score 417; metabolite activation
- NTSR1 (Neurotensin receptor type 1): listed by MetaLinksDB; metabolite binding; score 417; metabolite activation
- NTSR2 (Neurotensin receptor type 2): listed by MetaLinksDB; metabolite binding; score 417; metabolite activation
- OPN1LW (Long-wave-sensitive opsin 1): listed by MetaLinksDB; metabolite binding; score 417; metabolite activation
- OPN1SW (Short-wave-sensitive opsin 1): listed by MetaLinksDB; metabolite binding; score 417; metabolite activation
- OPN3 (Opsin-3): listed by MetaLinksDB; metabolite binding; score 417; metabolite activation
- OPN4 (Melanopsin): listed by MetaLinksDB; metabolite binding; score 417; metabolite activation
- OPN5 (Opsin-5): listed by MetaLinksDB; metabolite binding; score 417; metabolite activation
- OPRD1 (Delta-type opioid receptor): listed by MetaLinksDB; metabolite binding; score 417; metabolite activation
- OPRK1 (Kappa-type opioid receptor): listed by MetaLinksDB; metabolite binding; score 417; metabolite activation
- OPRL1 (Nociceptin receptor): listed by MetaLinksDB; metabolite binding; score 417; metabolite activation
- OPRM1 (Mu-type opioid receptor): listed by MetaLinksDB; metabolite binding; score 417; metabolite activation
- OXTR (Oxytocin receptor): listed by MetaLinksDB; metabolite binding; score 417; metabolite activation
- PRLHR (Prolactin-releasing peptide receptor): listed by MetaLinksDB; metabolite binding; score 417; metabolite activation
- PROKR1 (Prokineticin receptor 1): listed by MetaLinksDB; metabolite binding; score 417; metabolite activation
- PROKR2 (Prokineticin receptor 2): listed by MetaLinksDB; metabolite binding; score 417; metabolite activation
- PTGDR (Prostaglandin D2 receptor): listed by MetaLinksDB; metabolite binding; score 417; metabolite activation
- PTGER1 (Prostaglandin E2 receptor EP1 subtype): listed by MetaLinksDB; metabolite binding; score 417; metabolite activation
- PTGER2 (Prostaglandin E2 receptor EP2 subtype): listed by MetaLinksDB; metabolite binding; score 417; metabolite activation
- PTGER3 (Prostaglandin E2 receptor EP3 subtype): listed by MetaLinksDB; metabolite binding; score 417; metabolite activation
- PTGER4 (Prostaglandin E2 receptor EP4 subtype): listed by MetaLinksDB; metabolite binding; score 417; metabolite activation
- PTGFR (Prostaglandin F2-alpha receptor): listed by MetaLinksDB; metabolite binding; score 417; metabolite activation
- PTGIR (Prostacyclin receptor): listed by MetaLinksDB; metabolite binding; score 417; metabolite activation
- QRFPR (Pyroglutamylated RF-amide peptide receptor): listed by MetaLinksDB; metabolite binding; score 417; metabolite activation
- RHO (Rhodopsin): listed by MetaLinksDB; metabolite binding; score 417; metabolite activation
- RXFP3 (Relaxin-3 receptor 1): listed by MetaLinksDB; metabolite binding; score 417; metabolite activation
- RXFP4 (Relaxin-3 receptor 2): listed by MetaLinksDB; metabolite binding; score 417; metabolite activation
- SSTR1 (Somatostatin receptor type 1): listed by MetaLinksDB; metabolite binding; score 417; metabolite activation
- SSTR2 (Somatostatin receptor type 2): listed by MetaLinksDB; metabolite binding; score 417; metabolite activation
- SSTR4 (Somatostatin receptor type 4): listed by MetaLinksDB; metabolite binding; score 417; metabolite activation
- SSTR5 (Somatostatin receptor type 5): listed by MetaLinksDB; metabolite binding; score 417; metabolite activation
- TAAR1 (Trace amine-associated receptor 1): listed by MetaLinksDB; metabolite binding; score 417; metabolite activation
- TAAR2 (Trace amine-associated receptor 2): listed by MetaLinksDB; metabolite binding; score 417; metabolite activation
- TAAR5 (Trace amine-associated receptor 5): listed by MetaLinksDB; metabolite binding; score 417; metabolite activation
- TAAR6 (Trace amine-associated receptor 6): listed by MetaLinksDB; metabolite binding; score 417; metabolite activation
- TAAR8 (Trace amine-associated receptor 8): listed by MetaLinksDB; metabolite binding; score 417; metabolite activation
- TBXA2R (Thromboxane A2 receptor): listed by MetaLinksDB; metabolite binding; score 417; metabolite activation
- TRHR (Thyrotropin-releasing hormone receptor): listed by MetaLinksDB; metabolite binding; score 417; metabolite activation
- UTS2R (Urotensin-2 receptor): listed by MetaLinksDB; metabolite binding; score 417; metabolite activation

Ligand: Valsartan